RHEA:85187: 7-iminomethyladenylyl-7-carbaguanine = 7-cyano-7-carbaguanine + AMP + H(+) (part 1 of 3)

Left side:
- 7-iminomethyladenylyl-7-carbaguanine [7-iminomethyladenylyl-7-carbaguanine(1−)]: CHEBI:234257; formula C17H18N10O8P, charge -1; SMILES N=C(OP(=O)([O-])OC[C@H]1O[C@@H](n2cnc3c(N)ncnc32)[C@H](O)[C@@H]1O)c1c[nH]c2nc(N)[nH]c(=O)c12
Right side:
- 7-cyano-7-carbaguanine [7-cyano-7-deazaguanine]: CHEBI:45075; formula C7H5N5O, charge 0; SMILES N#Cc1c[nH]c2nc(N)[nH]c(=O)c12
- AMP [adenosine 5'-monophosphate(2−)]: CHEBI:456215; formula C10H12N5O7P, charge -2; SMILES Nc1ncnc2c1ncn2[C@@H]1O[C@H](COP(=O)([O-])[O-])[C@@H](O)[C@H]1O
- H(+) [hydron]: CHEBI:15378; formula H, charge 1; SMILES [H+]
Reaction SMILES (left to right): N=C(OP(=O)([O-])OC[C@H]1O[C@@H](N2/C=N\C3=C2N=CN=C3N)[C@H](O)[C@@H]1O)C1=CNC2=C1C(=O)N/C(N)=N\2>>N#CC1=CNC2=C1C(=O)NC(N)=N2.NC1=NC=NC2=C1N=CN2[C@@H]1O[C@H](COP(=O)([O-])[O-])[C@@H](O)[C@H]1O.[H+]
Status: approved, chemically balanced.
Cross-references: MetaCyc RXN-25374
Comment: RHEA:85187 part of RHEA:27982

Enzymes curated in Swiss-Prot (520 proteins, 513 organisms):
- Bacillus subtilis (strain 168): queC, 7-cyano-7-deazaguanine synthase (O31675; physiological direction left-to-right; experimental; PMID:26228534)
- Acaryochloris marina (strain MBIC 11017): queC, 7-cyano-7-deazaguanine synthase (B0C253; physiological direction left-to-right; by sequence model)
- Acetivibrio thermocellus (strain ATCC 27405 / DSM 1237 / JCM 9322 / NBRC 103400 / NCIMB 10682 / NRRL B-4536 / VPI 7372) (Clostridium thermocellum): queC, 7-cyano-7-deazaguanine synthase (A3DK21; physiological direction left-to-right; by sequence model)
- Acidobacterium capsulatum (strain ATCC 51196 / DSM 11244 / BCRC 80197 / JCM 7670 / NBRC 15755 / NCIMB 13165 / 161): queC, 7-cyano-7-deazaguanine synthase (C1F844; physiological direction left-to-right; by sequence model)
- Acidovorax ebreus (strain TPSY) (Diaphorobacter sp. (strain TPSY)): queC, 7-cyano-7-deazaguanine synthase (B9MBJ3; physiological direction left-to-right; by sequence model)
- Acidovorax sp. (strain JS42): queC, 7-cyano-7-deazaguanine synthase (A1W9G0; physiological direction left-to-right; by sequence model)
- Acinetobacter baylyi (strain ATCC 33305 / BD413 / ADP1): queC, 7-cyano-7-deazaguanine synthase (Q6F9A3; physiological direction left-to-right; by sequence model)
- Actinobacillus pleuropneumoniae serotype 3 (strain JL03): queC, 7-cyano-7-deazaguanine synthase (B0BQ32; physiological direction left-to-right; by sequence model)
- Actinobacillus pleuropneumoniae serotype 5b (strain L20): queC, 7-cyano-7-deazaguanine synthase (A3N1A3; physiological direction left-to-right; by sequence model)
- Actinobacillus pleuropneumoniae serotype 7 (strain AP76): queC, 7-cyano-7-deazaguanine synthase (B3H1X8; physiological direction left-to-right; by sequence model)
- Actinobacillus succinogenes (strain ATCC 55618 / DSM 22257 / CCUG 43843 / 130Z): queC, 7-cyano-7-deazaguanine synthase (A6VQW6; physiological direction left-to-right; by sequence model)
- Aeromonas hydrophila subsp. hydrophila (strain ATCC 7966 / DSM 30187 / BCRC 13018 / CCUG 14551 / JCM 1027 / KCTC 2358 / NCIMB 9240 / NCTC 8049): queC, 7-cyano-7-deazaguanine synthase (A0KJA0; physiological direction left-to-right; by sequence model)
- Aeromonas salmonicida (strain A449): queC, 7-cyano-7-deazaguanine synthase (A4SLT2; physiological direction left-to-right; by sequence model)
- Aeropyrum pernix (strain ATCC 700893 / DSM 11879 / JCM 9820 / NBRC 100138 / K1): queC, 7-cyano-7-deazaguanine synthase (Q9YBY0; physiological direction left-to-right; by sequence model)
- Agrobacterium fabrum (strain C58 / ATCC 33970) (Agrobacterium tumefaciens (strain C58)): queC, 7-cyano-7-deazaguanine synthase (Q8UAM7; physiological direction left-to-right; by sequence model)
- Albidiferax ferrireducens (strain ATCC BAA-621 / DSM 15236 / T118) (Rhodoferax ferrireducens): queC, 7-cyano-7-deazaguanine synthase (Q220R7; physiological direction left-to-right; by sequence model)
- Alcanivorax borkumensis (strain ATCC 700651 / DSM 11573 / NCIMB 13689 / SK2): queC, 7-cyano-7-deazaguanine synthase (Q0VRI8; physiological direction left-to-right; by sequence model)
- Aliarcobacter butzleri (strain RM4018) (Arcobacter butzleri): queC, 7-cyano-7-deazaguanine synthase (A8EWF5; physiological direction left-to-right; by sequence model)
- Aliivibrio fischeri (strain ATCC 700601 / ES114) (Vibrio fischeri): queC, 7-cyano-7-deazaguanine synthase (Q5E4H1; physiological direction left-to-right; by sequence model)
- Aliivibrio fischeri (strain MJ11) (Vibrio fischeri): queC, 7-cyano-7-deazaguanine synthase (B5FF08; physiological direction left-to-right; by sequence model)
- Aliivibrio salmonicida (strain LFI1238) (Vibrio salmonicida (strain LFI1238)): queC, 7-cyano-7-deazaguanine synthase (B6EH68; physiological direction left-to-right; by sequence model)
- Alkalilimnicola ehrlichii (strain ATCC BAA-1101 / DSM 17681 / MLHE-1): queC, 7-cyano-7-deazaguanine synthase (Q0A550; physiological direction left-to-right; by sequence model)
- Alteromonas mediterranea (strain DSM 17117 / CIP 110805 / LMG 28347 / Deep ecotype): queC, 7-cyano-7-deazaguanine synthase (B4RTX3; physiological direction left-to-right; by sequence model)
- Anaeromyxobacter dehalogenans (strain 2CP-C): queC, 7-cyano-7-deazaguanine synthase (Q2IG55; physiological direction left-to-right; by sequence model)
- Anaeromyxobacter sp. (strain Fw109-5): queC, 7-cyano-7-deazaguanine synthase (A7HHA2; physiological direction left-to-right; by sequence model)
- Anoxybacillus flavithermus (strain DSM 21510 / WK1): queC, 7-cyano-7-deazaguanine synthase (B7GLA4; physiological direction left-to-right; by sequence model)
- Aquifex aeolicus (strain VF5): queC, 7-cyano-7-deazaguanine synthase (O67003; physiological direction left-to-right; by sequence model)
- Archaeoglobus fulgidus (strain ATCC 49558 / DSM 4304 / JCM 9628 / NBRC 100126 / VC-16): queC, 7-cyano-7-deazaguanine synthase (O29807; physiological direction left-to-right; by sequence model)
- Aromatoleum aromaticum (strain DSM 19018 / LMG 30748 / EbN1) (Azoarcus sp. (strain EbN1)): queC, 7-cyano-7-deazaguanine synthase (Q5P4Z2; physiological direction left-to-right; by sequence model)
- Azoarcus olearius: queC, 7-cyano-7-deazaguanine synthase (A1K2H5; physiological direction left-to-right; by sequence model)
- Azorhizobium caulinodans (strain ATCC 43989 / DSM 5975 / JCM 20966 / LMG 6465 / NBRC 14845 / NCIMB 13405 / ORS 571): queC, 7-cyano-7-deazaguanine synthase (A8IMX7; physiological direction left-to-right; by sequence model)
- Azotobacter vinelandii (strain DJ / ATCC BAA-1303): queC, 7-cyano-7-deazaguanine synthase (C1DRE9; physiological direction left-to-right; by sequence model)
- Bacillus anthracis: queC, 7-cyano-7-deazaguanine synthase (Q81TC7; physiological direction left-to-right; by sequence model)
- Bacillus anthracis (strain A0248): queC, 7-cyano-7-deazaguanine synthase (C3P4F6; physiological direction left-to-right; by sequence model)
- Bacillus anthracis (strain CDC 684 / NRRL 3495): queC, 7-cyano-7-deazaguanine synthase (C3LAL0; physiological direction left-to-right; by sequence model)
- Bacillus cereus (strain 03BB102): queC, 7-cyano-7-deazaguanine synthase (C1EM49; physiological direction left-to-right; by sequence model)
- Bacillus cereus (strain AH187): queC, 7-cyano-7-deazaguanine synthase (B7HK63; physiological direction left-to-right; by sequence model)
- Bacillus cereus (strain AH820): queC, 7-cyano-7-deazaguanine synthase (B7JFS4; physiological direction left-to-right; by sequence model)
- Bacillus cereus (strain ATCC 10987 / NRS 248): queC, 7-cyano-7-deazaguanine synthase (Q73BG0; physiological direction left-to-right; by sequence model)
- Bacillus cereus (strain ATCC 14579 / DSM 31 / CCUG 7414 / JCM 2152 / NBRC 15305 / NCIMB 9373 / NCTC 2599 / NRRL B-3711): queC, 7-cyano-7-deazaguanine synthase (Q81G69; physiological direction left-to-right; by sequence model)
- Bacillus cereus (strain B4264): queC, 7-cyano-7-deazaguanine synthase (B7HH96; physiological direction left-to-right; by sequence model)
- Bacillus cereus (strain G9842): queC, 7-cyano-7-deazaguanine synthase (B7IN35; physiological direction left-to-right; by sequence model)
- Bacillus cereus (strain Q1): queC, 7-cyano-7-deazaguanine synthase (B9IUT0; physiological direction left-to-right; by sequence model)
- Bacillus cereus (strain ZK / E33L): queC, 7-cyano-7-deazaguanine synthase (Q63E31; physiological direction left-to-right; by sequence model)
- Bacillus cytotoxicus (strain DSM 22905 / CIP 110041 / 391-98 / NVH 391-98): queC, 7-cyano-7-deazaguanine synthase (A7GMN2; physiological direction left-to-right; by sequence model)
- Bacillus licheniformis (strain ATCC 14580 / DSM 13 / JCM 2505 / CCUG 7422 / NBRC 12200 / NCIMB 9375 / NCTC 10341 / NRRL NRS-1264 / Gibson 46): queC, 7-cyano-7-deazaguanine synthase (Q65KI6; physiological direction left-to-right; by sequence model)
- Bacillus mycoides (strain KBAB4) (Bacillus weihenstephanensis): queC, 7-cyano-7-deazaguanine synthase (A9VKR8; physiological direction left-to-right; by sequence model)
- Bacillus pumilus (strain SAFR-032): queC, 7-cyano-7-deazaguanine synthase (A8FCH9; physiological direction left-to-right; by sequence model)
- Bacillus thuringiensis (strain Al Hakam): queC, 7-cyano-7-deazaguanine synthase (A0RBG1; physiological direction left-to-right; by sequence model)
- Bacillus thuringiensis subsp. konkukian (strain 97-27): queC, 7-cyano-7-deazaguanine synthase (Q6HLK6; physiological direction left-to-right; by sequence model)
- Bacillus velezensis (strain DSM 23117 / BGSC 10A6 / LMG 26770 / FZB42) (Bacillus amyloliquefaciens subsp. plantarum): queC, 7-cyano-7-deazaguanine synthase (A7Z3Y6; physiological direction left-to-right; by sequence model)
- Bacteroides fragilis (strain ATCC 25285 / DSM 2151 / CCUG 4856 / JCM 11019 / LMG 10263 / NCTC 9343 / Onslow / VPI 2553 / EN-2): queC, 7-cyano-7-deazaguanine synthase (Q5LFI6; physiological direction left-to-right; by sequence model)
- Bacteroides fragilis (strain YCH46): queC, 7-cyano-7-deazaguanine synthase (Q64WB0; physiological direction left-to-right; by sequence model)
- Bacteroides thetaiotaomicron (strain ATCC 29148 / DSM 2079 / JCM 5827 / CCUG 10774 / NCTC 10582 / VPI-5482 / E50): queC, 7-cyano-7-deazaguanine synthase (Q8A7F8; physiological direction left-to-right; by sequence model)
- Baumannia cicadellinicola subsp. Homalodisca coagulata: queC, 7-cyano-7-deazaguanine synthase (Q1LTK2; physiological direction left-to-right; by sequence model)
- Bdellovibrio bacteriovorus (strain ATCC 15356 / DSM 50701 / NCIMB 9529 / HD100): queC, 7-cyano-7-deazaguanine synthase (Q6MKZ5; physiological direction left-to-right; by sequence model)
- Bordetella avium (strain 197N): queC, 7-cyano-7-deazaguanine synthase (Q2KZT1; physiological direction left-to-right; by sequence model)
- Bordetella bronchiseptica (strain ATCC BAA-588 / NCTC 13252 / RB50) (Alcaligenes bronchisepticus): queC, 7-cyano-7-deazaguanine synthase (Q7WQB2; physiological direction left-to-right; by sequence model)
- Bordetella parapertussis (strain 12822 / ATCC BAA-587 / NCTC 13253): queC, 7-cyano-7-deazaguanine synthase (Q7WCA8; physiological direction left-to-right; by sequence model)
- Bordetella pertussis (strain Tohama I / ATCC BAA-589 / NCTC 13251): queC, 7-cyano-7-deazaguanine synthase (Q7W0D1; physiological direction left-to-right; by sequence model)
- Bradyrhizobium diazoefficiens (strain JCM 10833 / BCRC 13528 / IAM 13628 / NBRC 14792 / USDA 110): queC, 7-cyano-7-deazaguanine synthase (Q89LP8; physiological direction left-to-right; by sequence model)
- Bradyrhizobium sp. (strain BTAi1 / ATCC BAA-1182): queC, 7-cyano-7-deazaguanine synthase (A5EJ03; physiological direction left-to-right; by sequence model)
- Bradyrhizobium sp. (strain ORS 278): queC, 7-cyano-7-deazaguanine synthase (A4YUN8; physiological direction left-to-right; by sequence model)
- Brucella abortus (strain 2308): queC, 7-cyano-7-deazaguanine synthase (Q2YR96; physiological direction left-to-right; by sequence model)
- Brucella abortus (strain S19): queC, 7-cyano-7-deazaguanine synthase (B2S8M9; physiological direction left-to-right; by sequence model)
- Brucella abortus biovar 1 (strain 9-941): queC, 7-cyano-7-deazaguanine synthase (Q57AT2; physiological direction left-to-right; by sequence model)
- Brucella anthropi (strain ATCC 49188 / DSM 6882 / CCUG 24695 / JCM 21032 / LMG 3331 / NBRC 15819 / NCTC 12168 / Alc 37) (Ochrobactrum anthropi): queC, 7-cyano-7-deazaguanine synthase (A6WXM7; physiological direction left-to-right; by sequence model)
- Brucella canis (strain ATCC 23365 / NCTC 10854 / RM-666): queC, 7-cyano-7-deazaguanine synthase (A9M959; physiological direction left-to-right; by sequence model)
- Brucella melitensis biotype 1 (strain ATCC 23456 / CCUG 17765 / NCTC 10094 / 16M): queC, 7-cyano-7-deazaguanine synthase (Q8YJI8; physiological direction left-to-right; by sequence model)
- Brucella melitensis biotype 2 (strain ATCC 23457): queC, 7-cyano-7-deazaguanine synthase (C0RFL5; physiological direction left-to-right; by sequence model)
- Brucella ovis (strain ATCC 25840 / 63/290 / NCTC 10512): queC, 7-cyano-7-deazaguanine synthase (A5VSU2; physiological direction left-to-right; by sequence model)
- Brucella suis (strain ATCC 23445 / NCTC 10510): queC, 7-cyano-7-deazaguanine synthase (B0CIX5; physiological direction left-to-right; by sequence model)
- Brucella suis biovar 1 (strain 1330): queC, 7-cyano-7-deazaguanine synthase (Q8FYB3; physiological direction left-to-right; by sequence model)
- Buchnera aphidicola subsp. Schizaphis graminum (strain Sg): queC, 7-cyano-7-deazaguanine synthase (Q8K986; physiological direction left-to-right; by sequence model)
- Burkholderia ambifaria (strain ATCC BAA-244 / DSM 16087 / CCUG 44356 / LMG 19182 / AMMD) (Burkholderia cepacia (strain AMMD)): queC, 7-cyano-7-deazaguanine synthase (Q0BAU3; physiological direction left-to-right; by sequence model)
- Burkholderia ambifaria (strain MC40-6): queC, 7-cyano-7-deazaguanine synthase (B1YPW9; physiological direction left-to-right; by sequence model)
- Burkholderia cenocepacia (strain ATCC BAA-245 / DSM 16553 / LMG 16656 / NCTC 13227 / J2315 / CF5610) (Burkholderia cepacia (strain J2315)): queC, 7-cyano-7-deazaguanine synthase (B4E7W5; physiological direction left-to-right; by sequence model)
- Burkholderia cenocepacia (strain HI2424): queC, 7-cyano-7-deazaguanine synthase (A0KBJ0; physiological direction left-to-right; by sequence model)
- Burkholderia lata (strain ATCC 17760 / DSM 23089 / LMG 22485 / NCIMB 9086 / R18194 / 383): queC, 7-cyano-7-deazaguanine synthase (Q39BV2; physiological direction left-to-right; by sequence model)
- Burkholderia mallei (strain ATCC 23344): queC, 7-cyano-7-deazaguanine synthase (Q62MS6; physiological direction left-to-right; by sequence model)
- Burkholderia mallei (strain NCTC 10229): queC, 7-cyano-7-deazaguanine synthase (A2S8H7; physiological direction left-to-right; by sequence model)
- Burkholderia mallei (strain NCTC 10247): queC, 7-cyano-7-deazaguanine synthase (A3MNQ3; physiological direction left-to-right; by sequence model)
- Burkholderia mallei (strain SAVP1): queC, 7-cyano-7-deazaguanine synthase (A1V788; physiological direction left-to-right; by sequence model)
- Burkholderia multivorans (strain ATCC 17616 / 249): queC, 7-cyano-7-deazaguanine synthase (A9AC62; physiological direction left-to-right; by sequence model)
- Burkholderia orbicola (strain AU 1054): queC, 7-cyano-7-deazaguanine synthase (Q1BSK1; physiological direction left-to-right; by sequence model)
- Burkholderia orbicola (strain MC0-3): queC, 7-cyano-7-deazaguanine synthase (B1K0I8; physiological direction left-to-right; by sequence model)
- Burkholderia pseudomallei (strain 1106a): queC, 7-cyano-7-deazaguanine synthase (A3NQ33; physiological direction left-to-right; by sequence model)
- Burkholderia pseudomallei (strain 1710b): queC, 7-cyano-7-deazaguanine synthase (Q3JXD3; physiological direction left-to-right; by sequence model)
- Burkholderia pseudomallei (strain 668): queC, 7-cyano-7-deazaguanine synthase (A3N4E3; physiological direction left-to-right; by sequence model)
- Burkholderia pseudomallei (strain K96243): queC, 7-cyano-7-deazaguanine synthase (Q63YL0; physiological direction left-to-right; by sequence model)
- Burkholderia thailandensis (strain ATCC 700388 / DSM 13276 / CCUG 48851 / CIP 106301 / E264): queC, 7-cyano-7-deazaguanine synthase (Q2T2A4; physiological direction left-to-right; by sequence model)
- Burkholderia vietnamiensis (strain G4 / LMG 22486) (Burkholderia cepacia (strain R1808)): queC, 7-cyano-7-deazaguanine synthase (A4JIU1; physiological direction left-to-right; by sequence model)
- Caldicellulosiruptor bescii (strain ATCC BAA-1888 / DSM 6725 / KCTC 15123 / Z-1320) (Anaerocellum thermophilum): queC, 7-cyano-7-deazaguanine synthase (B9MMB0; physiological direction left-to-right; by sequence model)
- Caldicellulosiruptor saccharolyticus (strain ATCC 43494 / DSM 8903 / Tp8T 6331): queC, 7-cyano-7-deazaguanine synthase (A4XFR8; physiological direction left-to-right; by sequence model)
- Campylobacter concisus (strain 13826): queC, 7-cyano-7-deazaguanine synthase (A7ZCA8; physiological direction left-to-right; by sequence model)
- Campylobacter curvus (strain 525.92): queC, 7-cyano-7-deazaguanine synthase (A7GXH1; physiological direction left-to-right; by sequence model)
- Campylobacter fetus subsp. fetus (strain 82-40): queC, 7-cyano-7-deazaguanine synthase (A0RM81; physiological direction left-to-right; by sequence model)
- Campylobacter hominis (strain ATCC BAA-381 / DSM 21671 / CCUG 45161 / LMG 19568 / NCTC 13146 / CH001A): queC, 7-cyano-7-deazaguanine synthase (A7I1D0; physiological direction left-to-right; by sequence model)
- Campylobacter jejuni (strain RM1221): queC, 7-cyano-7-deazaguanine synthase (Q5HXE2; physiological direction left-to-right; by sequence model)
- Campylobacter jejuni subsp. doylei (strain ATCC BAA-1458 / RM4099 / 269.97): queC, 7-cyano-7-deazaguanine synthase (A7H1A8; physiological direction left-to-right; by sequence model)
- Campylobacter jejuni subsp. jejuni serotype O:2 (strain ATCC 700819 / NCTC 11168): queC, 7-cyano-7-deazaguanine synthase (P0C634; physiological direction left-to-right; by sequence model)
- Campylobacter jejuni subsp. jejuni serotype O:23/36 (strain 81-176): queC, 7-cyano-7-deazaguanine synthase (A1VX95; physiological direction left-to-right; by sequence model)
- Campylobacter jejuni subsp. jejuni serotype O:6 (strain 81116 / NCTC 11828): queC, 7-cyano-7-deazaguanine synthase (A8FJH9; physiological direction left-to-right; by sequence model)
- Carboxydothermus hydrogenoformans (strain ATCC BAA-161 / DSM 6008 / Z-2901): queC, 7-cyano-7-deazaguanine synthase (Q3ADI5; physiological direction left-to-right; by sequence model)
- Caulobacter sp. (strain K31): queC, 7-cyano-7-deazaguanine synthase (B0SX50; physiological direction left-to-right; by sequence model)
- Caulobacter vibrioides (strain ATCC 19089 / CIP 103742 / CB 15) (Caulobacter crescentus): queC, 7-cyano-7-deazaguanine synthase (Q9A3P2; physiological direction left-to-right; by sequence model)
- Caulobacter vibrioides (strain NA1000 / CB15N) (Caulobacter crescentus): queC, 7-cyano-7-deazaguanine synthase (B8H3X3; physiological direction left-to-right; by sequence model)
- Cellvibrio japonicus (strain Ueda107) (Pseudomonas fluorescens subsp. cellulosa): queC, 7-cyano-7-deazaguanine synthase (B3PC22; physiological direction left-to-right; by sequence model)
- Chelativorans sp. (strain BNC1): queC, 7-cyano-7-deazaguanine synthase (Q11B05; physiological direction left-to-right; by sequence model)
- Chlorobaculum parvum (strain DSM 263 / NCIMB 8327) (Chlorobium vibrioforme subsp. thiosulfatophilum): queC, 7-cyano-7-deazaguanine synthase (B3QPB3; physiological direction left-to-right; by sequence model)
- Chlorobaculum tepidum (strain ATCC 49652 / DSM 12025 / NBRC 103806 / TLS) (Chlorobium tepidum): queC, 7-cyano-7-deazaguanine synthase (Q8KF00; physiological direction left-to-right; by sequence model)
- Chlorobium chlorochromatii (strain CaD3): queC, 7-cyano-7-deazaguanine synthase (Q3AR02; physiological direction left-to-right; by sequence model)
- Chlorobium limicola (strain DSM 245 / NBRC 103803 / 6330): queC, 7-cyano-7-deazaguanine synthase (B3EGF5; physiological direction left-to-right; by sequence model)
- Chlorobium luteolum (strain DSM 273 / BCRC 81028 / 2530) (Pelodictyon luteolum): queC, 7-cyano-7-deazaguanine synthase (Q3B5F4; physiological direction left-to-right; by sequence model)
- Chlorobium phaeobacteroides (strain BS1): queC, 7-cyano-7-deazaguanine synthase (B3ENV8; physiological direction left-to-right; by sequence model)
- Chlorobium phaeobacteroides (strain DSM 266 / SMG 266 / 2430): queC, 7-cyano-7-deazaguanine synthase (A1BHS4; physiological direction left-to-right; by sequence model)
- Chlorobium phaeovibrioides (strain DSM 265 / 1930) (Prosthecochloris vibrioformis (strain DSM 265)): queC, 7-cyano-7-deazaguanine synthase (A4SDQ0; physiological direction left-to-right; by sequence model)
- Chloroherpeton thalassium (strain ATCC 35110 / GB-78): queC, 7-cyano-7-deazaguanine synthase (B3QS09; physiological direction left-to-right; by sequence model)
- Chromobacterium violaceum (strain ATCC 12472 / DSM 30191 / JCM 1249 / CCUG 213 / NBRC 12614 / NCIMB 9131 / NCTC 9757 / MK): queC, 7-cyano-7-deazaguanine synthase (Q7NSB9; physiological direction left-to-right; by sequence model)
- Chromohalobacter israelensis (strain ATCC BAA-138 / DSM 3043 / CIP 106854 / NCIMB 13768 / 1H11) (Chromohalobacter salexigens): queC, 7-cyano-7-deazaguanine synthase (Q1QVW9; physiological direction left-to-right; by sequence model)
- Citrifermentans bemidjiense (strain ATCC BAA-1014 / DSM 16622 / JCM 12645 / Bem) (Geobacter bemidjiensis): queC, 7-cyano-7-deazaguanine synthase (B5EDQ7; physiological direction left-to-right; by sequence model)
- Citrobacter koseri (strain ATCC BAA-895 / CDC 4225-83 / SGSC4696): queC, 7-cyano-7-deazaguanine synthase (A8AK09; physiological direction left-to-right; by sequence model)
- Clostridium acetobutylicum (strain ATCC 824 / DSM 792 / JCM 1419 / IAM 19013 / LMG 5710 / NBRC 13948 / NRRL B-527 / VKM B-1787 / 2291 / W): queC, 7-cyano-7-deazaguanine synthase (Q97D53; physiological direction left-to-right; by sequence model)
- Clostridium beijerinckii (strain ATCC 51743 / NCIMB 8052) (Clostridium acetobutylicum): queC, 7-cyano-7-deazaguanine synthase (A6LWG7; physiological direction left-to-right; by sequence model)
- Clostridium botulinum (strain 657 / Type Ba4): queC, 7-cyano-7-deazaguanine synthase (C3KVW4; physiological direction left-to-right; by sequence model)
- Clostridium botulinum (strain ATCC 19397 / Type A): queC, 7-cyano-7-deazaguanine synthase (A7FU68; physiological direction left-to-right; by sequence model)
- Clostridium botulinum (strain Hall / ATCC 3502 / NCTC 13319 / Type A): queC, 7-cyano-7-deazaguanine synthase (A5I232; physiological direction left-to-right; by sequence model)
- Clostridium botulinum (strain Kyoto / Type A2): queC, 7-cyano-7-deazaguanine synthase (C1FN27; physiological direction left-to-right; by sequence model)
- Clostridium botulinum (strain Langeland / NCTC 10281 / Type F): queC, 7-cyano-7-deazaguanine synthase (A7GDP2; physiological direction left-to-right; by sequence model)
- Clostridium botulinum (strain Loch Maree / Type A3): queC, 7-cyano-7-deazaguanine synthase (B1L1S2; physiological direction left-to-right; by sequence model)
- Clostridium botulinum (strain Okra / Type B1): queC, 7-cyano-7-deazaguanine synthase (B1IL95; physiological direction left-to-right; by sequence model)
- Clostridium kluyveri (strain ATCC 8527 / DSM 555 / NBRC 12016 / NCIMB 10680 / K1): queC, 7-cyano-7-deazaguanine synthase (A5N597; physiological direction left-to-right; by sequence model)
- Clostridium kluyveri (strain NBRC 12016): queC, 7-cyano-7-deazaguanine synthase (B9DYU5; physiological direction left-to-right; by sequence model)
- Clostridium novyi (strain NT): queC, 7-cyano-7-deazaguanine synthase (A0Q1F7; physiological direction left-to-right; by sequence model)
- Colwellia psychrerythraea (strain 34H / ATCC BAA-681) (Vibrio psychroerythus): queC2, 7-cyano-7-deazaguanine synthase 2 (Q47ZY2; physiological direction left-to-right; by sequence model); queC1, 7-cyano-7-deazaguanine synthase 1 (Q480C9; physiological direction left-to-right; by sequence model)
- Coxiella burnetii (strain Dugway 5J108-111): queC, 7-cyano-7-deazaguanine synthase (A9KDD3; physiological direction left-to-right; by sequence model)
- Coxiella burnetii (strain RSA 331 / Henzerling II): queC, 7-cyano-7-deazaguanine synthase (A9NBS5; physiological direction left-to-right; by sequence model)
- Coxiella burnetii (strain RSA 493 / Nine Mile phase I): queC, 7-cyano-7-deazaguanine synthase (Q83A28; physiological direction left-to-right; by sequence model)
- Cronobacter sakazakii (strain ATCC BAA-894) (Enterobacter sakazakii): queC, 7-cyano-7-deazaguanine synthase (A7MFJ8; physiological direction left-to-right; by sequence model)
- Cupriavidus metallidurans (strain ATCC 43123 / DSM 2839 / NBRC 102507 / CH34) (Ralstonia metallidurans): queC, 7-cyano-7-deazaguanine synthase (Q1LJY1; physiological direction left-to-right; by sequence model)
- Cupriavidus necator (strain ATCC 17699 / DSM 428 / KCTC 22496 / NCIMB 10442 / H16 / Stanier 337) (Ralstonia eutropha): queC, 7-cyano-7-deazaguanine synthase (Q0K7W8; physiological direction left-to-right; by sequence model)
- Cupriavidus pinatubonensis (strain JMP 134 / LMG 1197) (Cupriavidus necator (strain JMP 134)): queC, 7-cyano-7-deazaguanine synthase (Q474K5; physiological direction left-to-right; by sequence model)
- Cupriavidus taiwanensis (strain DSM 17343 / BCRC 17206 / CCUG 44338 / CIP 107171 / LMG 19424 / R1) (Ralstonia taiwanensis (strain LMG 19424)): queC, 7-cyano-7-deazaguanine synthase (B3R5T4; physiological direction left-to-right; by sequence model)
- Cyanothece sp. (strain PCC 7425 / ATCC 29141): queC, 7-cyano-7-deazaguanine synthase (B8HQ99; physiological direction left-to-right; by sequence model)
- Dechloromonas aromatica (strain RCB): queC, 7-cyano-7-deazaguanine synthase (Q478G3; physiological direction left-to-right; by sequence model)
- Desulfatibacillum aliphaticivorans: queC, 7-cyano-7-deazaguanine synthase (B8FMW6; physiological direction left-to-right; by sequence model)
- Desulfitobacterium hafniense (strain DSM 10664 / DCB-2): queC, 7-cyano-7-deazaguanine synthase (B8G1I4; physiological direction left-to-right; by sequence model)
- Desulfitobacterium hafniense (strain Y51): queC2, 7-cyano-7-deazaguanine synthase 2 (Q24VU8; physiological direction left-to-right; by sequence model); queC1, 7-cyano-7-deazaguanine synthase 1 (Q24ZT5; physiological direction left-to-right; by sequence model)
- Desulforamulus reducens (strain ATCC BAA-1160 / DSM 100696 / MI-1) (Desulfotomaculum reducens): queC, 7-cyano-7-deazaguanine synthase (A4J5C7; physiological direction left-to-right; by sequence model)
- Desulforudis audaxviator (strain MP104C): queC, 7-cyano-7-deazaguanine synthase (B1I3W2; physiological direction left-to-right; by sequence model)
- Desulfotalea psychrophila (strain LSv54 / DSM 12343): queC, 7-cyano-7-deazaguanine synthase (Q6ARX9; physiological direction left-to-right; by sequence model)
- Ectopseudomonas mendocina (strain ymp) (Pseudomonas mendocina): queC, 7-cyano-7-deazaguanine synthase (A4XRT0; physiological direction left-to-right; by sequence model)
- Edwardsiella ictaluri (strain 93-146): queC, 7-cyano-7-deazaguanine synthase (C5BCK3; physiological direction left-to-right; by sequence model)
- Enterobacter sp. (strain 638): queC, 7-cyano-7-deazaguanine synthase (A4W7B5; physiological direction left-to-right; by sequence model)
- Erwinia tasmaniensis (strain DSM 17950 / CFBP 7177 / CIP 109463 / NCPPB 4357 / Et1/99): queC, 7-cyano-7-deazaguanine synthase (B2VIU4; physiological direction left-to-right; by sequence model)
- Erythrobacter litoralis (strain HTCC2594): queC, 7-cyano-7-deazaguanine synthase (Q2N612; physiological direction left-to-right; by sequence model)
- Escherichia coli (strain 55989 / EAEC): queC, 7-cyano-7-deazaguanine synthase (B7L681; physiological direction left-to-right; by sequence model)
- Escherichia coli (strain ATCC 8739 / DSM 1576 / NBRC 3972 / NCIMB 8545 / WDCM 00012 / Crooks): queC, 7-cyano-7-deazaguanine synthase (B1J004; physiological direction left-to-right; by sequence model)
- Escherichia coli (strain K12 / DH10B): queC, 7-cyano-7-deazaguanine synthase (B1XFN2; physiological direction left-to-right; by sequence model)
- Escherichia coli (strain K12 / MC4100 / BW2952): queC, 7-cyano-7-deazaguanine synthase (C4ZTK1; physiological direction left-to-right; by sequence model)
- Escherichia coli (strain K12): queC, 7-cyano-7-deazaguanine synthase (P77756; physiological direction left-to-right; by sequence model)
- Escherichia coli (strain SE11): queC, 7-cyano-7-deazaguanine synthase (B6HZQ1; physiological direction left-to-right; by sequence model)
- Escherichia coli (strain SMS-3-5 / SECEC): queC, 7-cyano-7-deazaguanine synthase (B1LJK1; physiological direction left-to-right; by sequence model)
- Escherichia coli (strain UTI89 / UPEC): queC, 7-cyano-7-deazaguanine synthase (Q1RF91; physiological direction left-to-right; by sequence model)
- Escherichia coli O127:H6 (strain E2348/69 / EPEC): queC, 7-cyano-7-deazaguanine synthase (B7UJR7; physiological direction left-to-right; by sequence model)
- Escherichia coli O139:H28 (strain E24377A / ETEC): queC, 7-cyano-7-deazaguanine synthase (A7ZIK2; physiological direction left-to-right; by sequence model)
- Escherichia coli O157:H7: queC, 7-cyano-7-deazaguanine synthase (Q8XE52; physiological direction left-to-right; by sequence model)
- Escherichia coli O157:H7 (strain EC4115 / EHEC): queC, 7-cyano-7-deazaguanine synthase (B5Z3V1; physiological direction left-to-right; by sequence model)
- Escherichia coli O17:K52:H18 (strain UMN026 / ExPEC): queC, 7-cyano-7-deazaguanine synthase (B7N8Z8; physiological direction left-to-right; by sequence model)
